MNXR117809: dTDP-4-oxo-2,6-dideoxy-D-glucose 4-ketoreductase (dTDP-D-olivose producing)

Reaction: 3 H(+) + dTDP-4-dehydro-2,6-dideoxy-alpha-D-glucose + NADPH = dTDP-D-olivose + NADP(+)
Mass and charge balanced.
Compounds:
- H(+) (MNXM1; mnx:PROTON), H, charge 1, SMILES [H+]
- dTDP-4-dehydro-2,6-dideoxy-alpha-D-glucose (MNXM5728; chebi:84537), C16H22N2O14P2, charge -2, SMILES CC1=CN([C@H]2C[C@H](O)[C@@H](COP(=O)([O-])OP(=O)([O-])O[C@@H]3C[C@@H](O)C(=O)[C@@H](C)O3)O2)C(=O)NC1=O
- NADPH (MNXM738702; chebi:57783), C21H26N7O17P3, charge -4, SMILES NC(=O)C1=CN([C@@H]2O[C@H](COP(=O)([O-])OP(=O)([O-])OC[C@H]3O[C@@H](N4C=NC5=C4N=CN=C5N)[C@H](OP(=O)([O-])[O-])[C@@H]3O)[C@@H](O)[C@H]2O)C=CC1
- dTDP-D-olivose (MNXM2670; chebi:29729), C16H26N2O14P2, charge 0, SMILES CC1=CN([C@H]2C[C@H](O)[C@@H](COP(=O)(O)OP(=O)(O)O[C@@H]3C[C@@H](O)[C@H](O)[C@@H](C)O3)O2)C(=O)NC1=O
- NADP(+) (MNXM5; chebi:58349), C21H25N7O17P3, charge -3, SMILES NC(=O)C1=CC=C[N+]([C@@H]2O[C@H](COP(=O)([O-])OP(=O)([O-])OC[C@H]3O[C@@H](N4C=NC5=C4N=CN=C5N)[C@H](OP(=O)([O-])[O-])[C@@H]3O)[C@@H](O)[C@H]2O)=C1
EC numbers: 1.1.1; 1.1.1.-

The same reaction in each source database:
- MetaCyc RXN-12921: dTDP-alpha-D-olivose + NADP+ <= dTDP-4-dehydro-2,6-dideoxy-alpha-D-threo-hexopyranose + NADPH + H+
- ModelSEED rxn23252 (dTDP-4-oxo-2,6-dideoxy-D-glucose 4-ketoreductase (dTDP-D-olivose producing); RXN-12921.c): NADP + dTDP-D-olivose = NADPH + H+ + dTDP-4-oxo-2,6-dideoxy-alpha-D-glucose
